Amino sugar and nucleotide sugar metabolism in Homo sapiens
Subsystem of Human-GEM, a genome-scale metabolic model of Homo sapiens. It holds 35 reactions and 32 genes.

reaction | equation | compartment | EC | gene rule | PMID
chitin-component hydrolysis | 2 chitin-component + H2O -> chitobiose | extracellular | 3.2.1.14 | CHIT1 or CHIA | 17267599
chitobiose N-acetylglucosaminohydrolase | chitobiose + H2O -> 2 N-acetylglucosamine | lysosome | 3.2.1.52 | HEXB or HEXD or HEXA | 10481922, 2423070, 6219664, 758959
UDP-D-glucuronate carboxy-lyase (UDP-D-xylose-forming) | H+ + UDP-glucuronate -> CO2 + UDP-xylose | endoplasmic reticulum | 4.1.1.35 | UXS1 | 11877387
ATP:D-glucosamine 6-phosphotransferase | ATP + glucosamine -> ADP + glucosamine-6-phosphate + H+ | cytosol | 2.7.1.1 | GCK or HKDC1 or HK1 or HK2 or HK3 | 16906315, 7061426, 7150652, 8717435
D-glucosamine-6-phosphate aminohydrolase (ketol isomerizing) | glucosamine-6-phosphate + H2O -> fructose-6-phosphate + H+ + NH3 | cytosol | 3.5.99.6 | GNPDA1 or GNPDA2 | 10481053, 12965206, 14484386, 7577655
L-glutamine:D-fructose-6-phosphate isomerase (deaminating) | fructose-6-phosphate + glutamine -> glucosamine-6-phosphate + glutamate | cytosol | 2.6.1.16 | GFPT2 or GFPT1 | 10806197, 1247594
acetyl-CoA:D-glucosamine-6-phosphate N-acetyltransferase | acetyl-CoA + glucosamine-6-phosphate -> CoA + H+ + N-acetylglucosamine-6-phosphate | cytosol | 2.3.1.4 | GNPNAT1 | 10777580, 13428743, 2390284
N-Acetyl-D-glucosamine-6-phosphate amidohydrolase | H2O + N-acetylglucosamine-6-phosphate -> acetate + glucosamine-6-phosphate | cytosol | 3.5.1.25 | AMDHD2 or CEMP1 | -
phosphoglucomutase (N-acetylglucosamine-6-phosphate) | N-acetylglucosamine-6-phosphate -> N-acetylglucosamine-1-phosphate | cytosol | 5.4.2.3 | PGM3 | 11004509, 1149741
UDP-N-acetylglucosamine diphosphorylase (N-acetylglucosamine-1-phosphate) | H+ + N-acetylglucosamine-1-phosphate + UTP -> PPi + UDP-N-acetylglucosamine | cytosol | 2.7.7.23 | UAP1 or UAP1L1 | 6303311
UDP-N-acetyl-D-glucosamine 4-epimerase | UDP-N-acetyl-D-galactosamine <-> UDP-N-acetylglucosamine | cytosol | 5.1.3.7 | GALE | 11841944, 2820646, 656081
UDP-N-acetyl-D-glucosamine 2-epimerase | H2O + UDP-N-acetylglucosamine -> H+ + N-acetyl-D-mannosamine + UDP | cytosol | 5.1.3.14 | GNE | 10431835, 15748884, 3740419, 4337336, 5063602, 5417402, 9305887, 9305888
N-acetyl-D-glucosamine 2-epimerase | N-acetyl-D-mannosamine <-> N-acetylglucosamine | cytosol | 5.1.3.8 | RENBP | 10502668, 11098137, 3977862, 3995085, 6303311, 9990133
ATP:N-acetyl-D-glucosamine 6-phosphotransferase | ATP + N-acetylglucosamine -> ADP + H+ + N-acetylglucosamine-6-phosphate | cytosol | 2.7.1.59 | NAGK | 10824116, 9523722
ATP:N-acyl-D-mannosamine 6-phosphotransferase | ATP + N-acetyl-D-mannosamine -> ADP + H+ + N-acetylmannosamine-6-phosphate | cytosol | 2.7.1.60 | GNE | 10431835, 6303311
N-acetylneuraminate synthase | H2O + N-acetylmannosamine-6-phosphate + PEP -> N-acetylneuraminate-9-phosphate + Pi | cytosol | 2.5.1.56, 2.5.1.57 | NANS | 10749855, 11886839, 3977862, 6093772
N-Acetylneuraminate 9-phosphate phosphohydrolase | H2O + N-acetylneuraminate-9-phosphate -> N-acetylneuraminate + Pi | cytosol | 3.1.3.29 | NANP | 16237198, 6093772, 6651781
N-Acetylneuraminate pyruvate-lyase (N-acetyl-D-mannosamine-forming) | N-acetyl-D-mannosamine + pyruvate <-> N-acetylneuraminate | cytosol | 4.1.3.3 | NPL | -
CTP:N-acetylneuraminate cytidylyltransferase | CTP + N-acetylneuraminate -> CMP-N-acetylneuraminate + PPi | cytosol | 2.7.7.43 | CMAS | -
UDP-N-acetyl-D-glucosamine 2-epimerase | H2O + UDP-N-acetylglucosamine -> H+ + N-acetyl-D-mannosamine + UDP | endoplasmic reticulum | 5.1.3.14 | GNE | 10431835, 15748884, 3740419, 4337336, 5063602, 5417402, 9305887, 9305888
CTP:N-glycoloylneuraminate cytidylyltransferase | CTP + neungc -> CMP-neuNGc + PPi | cytosol | 2.7.7.43 | CMAS | 1577759, 422125, 4288894, 4803836, 9689047
CTP:N-acetylneuraminate cytidylyltransferase | CTP + N-acetylneuraminate -> CMP-N-acetylneuraminate + PPi | nucleus | 2.7.7.43 | CMAS | 6084482, 9689047
dTTP:alpha-D-glucose-1-phosphate thymidylyltransferase | dTTP + glucose-1-phosphate + H+ -> dTDP-glucose + PPi | cytosol | - | - | -
dTDPglucose 4,6-hydro-lyase | dTDP-glucose -> 4,6-dideoxy-4-oxo-dTDP-D-glucose + H2O | cytosol | 4.2.1.46 | TGDS | -
dTDP-4-dehydro-6-deoxy-alpha-D-glucose 3,5-epimerase | 4,6-dideoxy-4-oxo-dTDP-D-glucose -> dTDP-4-dehydro-6-deoxy-L-mannose | cytosol | - | - | -
dTDP-beta-L-rhamnose:NADP+ 4-oxidoreductase | dTDP-4-dehydro-6-deoxy-L-mannose + H+ + NADPH -> dTDP-6-deoxy-L-mannose + NADP+ | cytosol | - | - | -
dTDPglucose 4-epimerase | dTDP-galactose <-> dTDP-glucose | cytosol | 5.1.3.2 | GALE | -
N-acetylgalactosamine phosphorylation | ATP + N-acetylgalactosamine -> ADP + H+ + N-acetylgalactosamine-1-phosphate | cytosol | 2.7.1.157 | GALK2 | -
UTP:N-acetyl-alpha-D-galactosamine-1-phosphate uridylyltransferase | H+ + N-acetylgalactosamine-1-phosphate + UTP -> PPi + UDP-N-acetyl-D-galactosamine | cytosol | - | - | -
ITP to IDP conversion | ITP + N-acetylgalactosamine -> H+ + IDP + N-acetylgalactosamine-1-phosphate | cytosol | - | - | -
N-acetylneuraminate synthase (mannose-6-phosphate) | H2O + mannose-6-phosphate + PEP -> 3-deoxy-D-glycero-D-galacto-2-nonulosonic acid-9-phosphate + Pi | cytosol | 2.5.1.- | NANS | -
3-deoxy-D-glycero-D-galacto-2-nonulosonic acid-9-phosphate hydrolysis | 3-deoxy-D-glycero-D-galacto-2-nonulosonic acid-9-phosphate + H2O -> 3-deoxy-D-glycero-D-galacto-2-nonulosonic acid + Pi | cytosol | - | - | -
chitobiose N-acetylglucosaminohydrolase | chitin-component + H2O -> N-acetylglucosamine | cytosol | 3.2.1.14 | MANSC1 or CHIT1 or CHIA | -
chitobiose N-acetylglucosaminohydrolase | chitin-component + H2O -> N-acetylglucosamine | extracellular | 3.2.1.14 | CHIA | -
UDP-D-glucuronate carboxy-lyase (UDP-D-xylose-forming) | H+ + UDP-glucuronate -> CO2 + UDP-xylose | Golgi apparatus | 4.1.1.35 | UXS1 | -

Genes: CHIT1, CHIA, HEXB, HEXD, HEXA, UXS1, UAP1, UAP1L1, GALE, GNPDA1, GNPDA2, GFPT2, GFPT1, GCK, HKDC1, HK1, HK2, HK3, NAGK, GNE, RENBP, NANS, NANP, CMAS, GNPNAT1, AMDHD2, CEMP1, PGM3, TGDS, GALK2, NPL, MANSC1